Organism: Cupriavidus taiwanensis (strain DSM 17343 / BCRC 17206 / CCUG 44338 / CIP 107171 / LMG 19424 / R1) (Ralstonia taiwanensis (strain LMG 19424))

Sub-pathway: isopentenyl diphosphate from 1-deoxy-D-xylulose 5-phosphate
Step 1 of 6: 1-deoxy-D-xylulose 5-phosphate reductoisomerase, gene dxr (RALTA_A1685), UniProt B3R2B1, EC 1.1.1.267
  1-deoxy-D-xylulose 5-phosphate + NADPH + H(+) => 2-C-methyl-D-erythritol 4-phosphate + NADP(+) [RHEA:13717]
  Cofactors: Mg(2+), Mn(2+)
  Function: Catalyzes the NADPH-dependent rearrangement and reduction of 1-deoxy-D-xylulose-5-phosphate (DXP) to 2-C-methyl-D-erythritol 4-phosphate (MEP).
  Evidence for the pathway: by sequence model
Step 3 of 6: 4-diphosphocytidyl-2-C-methyl-D-erythritol kinase, gene ispE (RALTA_A0318), UniProt B2AGT9, EC 2.7.1.148
  4-CDP-2-C-methyl-D-erythritol + ATP = 4-CDP-2-C-methyl-D-erythritol 2-phosphate + ADP + H(+) [RHEA:18437]
  Evidence for the pathway: by sequence model
Step 4 of 6: 2-C-methyl-D-erythritol 2,4-cyclodiphosphate synthase, gene ispF (RALTA_A1371), UniProt B3R4U4, EC 4.6.1.12
  4-CDP-2-C-methyl-D-erythritol 2-phosphate = 2-C-methyl-D-erythritol 2,4-cyclic diphosphate + CMP [RHEA:23864]
  Cofactors: a divalent metal cation
  Function: Involved in the biosynthesis of isopentenyl diphosphate (IPP) and dimethylallyl diphosphate (DMAPP), two major building blocks of isoprenoid compounds. Catalyzes the conversion of 4-diphosphocytidyl-2-C-methyl-D-erythritol 2-phosphate (CDP-ME2P) to 2-C-methyl-D-erythritol 2,4-cyclodiphosphate (ME-CPP) with a corresponding release of cytidine 5-monophosphate (CMP).
  Evidence for the pathway: by sequence model

Pathway: isopentenyl diphosphate biosynthesis via DXP pathway (isoprenoid biosynthesis) in Cupriavidus taiwanensis (strain DSM 17343 / BCRC 17206 / CCUG 44338 / CIP 107171 / LMG 19424 / R1) (Ralstonia taiwanensis (strain LMG 19424)).
